Pathway figure: Schematic diagram showing the major regulatory growth factors released by exosomes and the changes in tendon that occur aiding the healing process
Paper: Therapeutic Potential of Exosomes in Rotator Cuff Tendon Healing. Denton E Connor, et al. J Bone Miner Metab. ;37(5):759-767. PMC6830879, F4
Possible Homo sapiens genes, matched automatically to the figure's text: MTOR, WNT5A, WNT5B, SMAD2, STAT6, SPHK1, ANGPTL4
Possible Mus musculus genes, matched automatically to the figure's text: Mtor, Wnt5a, Wnt5b, Smad2, Tgfb3, Tgfa, Stat6, Vegfc, Sphk1, Angptl4

Caption: Schematic diagram showing the major regulatory growth factors released by exosomes and the changes in tendon that occur aiding the healing process. Blue boxes indicate critical mediators for normal healing and tissue remodeling.23 Growth factors released by exosomes include: insulin like growth factor 1 (IGF1) which mediates the protein kinase B (PKB/AKT) pathway, forkhead box (FoxO) and mammalian target of rapamycin (mTOR). Transforming growth factor (TGF) activates mothers again decapentaplegic homolog 2 and 3 (SMAD 2/3), P38 mitogen-activated protein kinases (P38-MAPK), signal transducer and activator of transcription 6 (STAT6) and inhibit fibroblast activation protein (FAP) mediated apoptosis. Vascular endothelial growth factor (VEGF) alters transcription of VEGFa, VEGFc, angiopoietin-like 4 (ANGPTL4), TGFα, sphingosine kinase 1 (SPHK1) and cyclooxygenase 2 (COX2). Platelet derived growth factor BB (PDGF-BB) and basic fibroblast growth factor (bFGF). Wnt family member 5 a/b (Wnt5a/b) activate the yes associated protein pathway (YAP).
